Organism: Marinomonas sp. (strain MWYL1)

Sub-pathway: L-isoleucine from 2-oxobutanoate
Step 2 of 4: Ketol-acid reductoisomerase (NADP(+)), gene ilvC (Mmwyl1_3846), UniProt A6W216, EC 1.1.1.86
  (2R)-2,3-dihydroxy-3-methylbutanoate + NADP(+) = (2S)-2-acetolactate + NADPH + H(+) [RHEA:22068]
  (2R,3R)-2,3-dihydroxy-3-methylpentanoate + NADP(+) = (S)-2-ethyl-2-hydroxy-3-oxobutanoate + NADPH + H(+) [RHEA:13493]
  Cofactors: Mg(2+)
  Function: Involved in the biosynthesis of branched-chain amino acids (BCAA). Catalyzes an alkyl-migration followed by a ketol-acid reduction of (S)-2-acetolactate (S2AL) to yield (R)-2,3-dihydroxy-isovalerate. In the isomerase reaction, S2AL is rearranged via a Mg-dependent methyl migration to produce 3-hydroxy-3-methyl-2-ketobutyrate (HMKB). In the reductase reaction, this 2-ketoacid undergoes a metal-dependent reduction by NADPH to yield (R)-2,3-dihydroxy-isovalerate.
  Evidence for the pathway: by sequence model
Step 3 of 4: Dihydroxy-acid dehydratase, gene ilvD (Mmwyl1_3737), UniProt A6W1Q9, EC 4.2.1.9
  (2R)-2,3-dihydroxy-3-methylbutanoate => 3-methyl-2-oxobutanoate + H2O [RHEA:24809]
  (2R,3R)-2,3-dihydroxy-3-methylpentanoate => (S)-3-methyl-2-oxopentanoate + H2O [RHEA:27694]
  Cofactors: [2Fe-2S] cluster, Mg(2+)
  Function: Functions in the biosynthesis of branched-chain amino acids. Catalyzes the dehydration of (2R,3R)-2,3-dihydroxy-3-methylpentanoate (2,3-dihydroxy-3-methylvalerate) into 2-oxo-3-methylpentanoate (2-oxo-3-methylvalerate) and of (2R)-2,3-dihydroxy-3-methylbutanoate (2,3-dihydroxyisovalerate) into 2-oxo-3-methylbutanoate (2-oxoisovalerate), the penultimate precursor to L-isoleucine and L-valine, respectively.
  Evidence for the pathway: by sequence model

Pathway: L-isoleucine biosynthesis (amino-acid biosynthesis) in Marinomonas sp. (strain MWYL1).
